Fredericamycin biosynthetic gene cluster (DoBISCUIT) (part 2 of 2)

Organism: Streptomyces griseus; strain ATCC 49344

- fdmN (Fred_00170, AF525490 14322-15383, +): putative O-methyltransferase. 3.2 modification methylation; EC 2.1.1.-
  note: FdmN
  PMID 16305230: Cloning, sequencing, analysis, and heterologous expression of the fredericamycin biosynthetic gene cluster from Streptomyces griseus. (J Am Chem Soc. , 2005) Curator's comment: Fredericamycin(FDM) gene clusterの同定論文。 fdmN: O-methyltransferase fdmC-fdmT3のfragmentをS.albusへ導入し、FDM-A産生に十分であることを確認している。 tetracenomycin D3のphenolic OH基をO-methylationするbifunctional protein TcmNのC末領域へ高い配列類似があることから、FDM-AのD環(←A環の間違いと思われる)のOH基をO-methylationするmethyltransferaseであると提唱されている。 これはFdmNのhomologueがmethoxyquinone部分(A環)を持つpolyketideの生合成clusterに共通して見られることに一致する。 Related Reference ACC P16559 PmId PMID 1548230: Nucleotide sequence of the tcmII-tcmIV region of the tetracenomycin C biosynthetic gene cluster of Streptomyces glaucescens and evidence that the tcmN gene encodes a multifunctional cyclase-dehydratase-O-methyl transferase. (J Bacteriol. , 1992) Curator's comment: Blast 4th, id52%, 1e-78, C-term部分hit[176-494/494aa] Streptomyces glaucescens_tcmN Multifunctional cyclase-dehydratase-3-O-methyl transferase tcmN S.glaucescens由来の抗生剤tetracenomycin C (Tcm C)合成に関わる遺伝子の一つ、tcmNに関する実験論文。 Tcm CのC-3 OH基のメチル化に影響のあるtcmII, IV mutantでは、tcmII, IV領域に不全がある。 この領域からORF(tcmN)を同定。 tcmNを含むfragmentでこれらmutantsは相補される。 tcmNのN末側は117codonsまで削除されてもレベルは低下するものの相補が可能。 逆にC末側の削除は21codonsでも両mutantsの相補が激減する。 (と、本文にあるが、結果を示すTABLE 2からはそれを読み取れない。) 以上から、 ・tcmNの翻訳が1つ以上の内部positionで開始できること、 ・vivoではposition 118がstart siteとして使用されること、 ・C末側は3-O-methyltransferaseをコードすること、 ・N末側は3-O-methyltransferase不全の相補に関連しないこと、 が示唆されている。 TcmNのN末は非還元p
- fdmO (Fred_00180, AF525490 15497-16246, +): putative ketoreductase. pentangular; 3.3 modification reduction
  note: FdmO
  PMID 16305230: Cloning, sequencing, analysis, and heterologous expression of the fredericamycin biosynthetic gene cluster from Streptomyces griseus. (J Am Chem Soc. , 2005) PMID 20540492: Mechanism and engineering of polyketide chain initiation in fredericamycin biosynthesis. (J Am Chem Soc. , 2010) Curator's comment: [PMID: 16305230](2005) Fredericamycin(FDM) gene clusterの同定論文。 fdmO: 3-ketoacyl ACP reductase GrhO10, PRM-ORF7, RubGに似ている。 短いpolyketide鎖をコードする芳香族polyketide clustersのKRsよりも、長いpolyketide鎖をコードするclusterのKRsに高い配列類似あり。 fdmC-fdmT3(fdmO含む)のfragmentをS.albusへ導入し、fredericamycin A産生に十分であることを確認している。 PKSで合成された新生線状pentadecaketideのC19でのketo基還元が提唱されている。 reductase機能については配列解析のみ。 --- [PMID: 20540492](2010) initiation moduleに基づく還元反応はFdmC単独で触媒され、KR_FdmOは必要ないことが確認されている。 Related Reference ACC B1GSM5 NITE Bena_00150 PmId PMID 17625850: Biosynthesis of pentangular polyphenols: deductions from the benastatin and griseorhodin pathways. (J Am Chem Soc. , 2007) Curator's comment: Blast 6th, id55%, 6e-71 Streptomyces sp. A2991200_benL BenL protein [DoBISCUIT]C-6 ketoreductase benL不活化は6-hydroxy benastatin and bequinostatin derivativesなどを形成。 これら産物はすべてD-ring構造をエノール化しているので、BenLは明らかにKRとして機能する。 相補により、比率は異なるがwildの産物特性を回復する。 以上から、BenLがpentangular pathwaysでC-19 KRとして機能すると述べている。 この論文でのC-19というpositionは修飾前の線状polyketideでの位置。 提唱経路では、keto基還元は環化後に起こるとされている。 環化後のpositionだとC-6に相当する。 また芳香族polyketides生合成に関連するKRsの系統解析も実施。 FdmOはBenLと同じ群であることが示されている。
- fdmP (Fred_00190, AF525490 16248-16559, +): hypothetical protein. 5.4 hypothetical protein
  note: FdmP
  PMID 16305230: Cloning, sequencing, analysis, and heterologous expression of the fredericamycin biosynthetic gene cluster from Streptomyces griseus. (J Am Chem Soc. , 2005) Curator's comment: Fredericamycin(FDM) gene clusterの同定論文。 fdmP: oxygenase FdmJ, L, M, M1, P, Qはantibiotic monooxygenase domainを持つ。 (interpro:26.0でIPR007138 Antibiotic biosynthesis monooxygenase domainが確認できるのはFdmJ, P, Qのみ) fdmC-fdmT3のfragmentをS.albusへ導入し、FDM-A産生に十分であることを確認している。
- fdmQ (Fred_00200, AF525490 16559-16876, +): hypothetical protein. 5.4 hypothetical protein
  note: FdmQ
  PMID 16305230: Cloning, sequencing, analysis, and heterologous expression of the fredericamycin biosynthetic gene cluster from Streptomyces griseus. (J Am Chem Soc. , 2005) Curator's comment: Fredericamycin(FDM) gene clusterの同定論文。 fdmQ: oxygenase FdmJ, L, M, M1, P, Qはantibiotic monooxygenase domainを持つ。 (interpro:26.0でIPR007138 Antibiotic biosynthesis monooxygenase domainが確認できるのはFdmJ, P, Qのみ) fdmC-fdmT3のfragmentをS.albusへ導入し、FDM-A産生に十分であることを確認している。
- fdmS (Fred_00210, AF525490 18041-17040, -): beta-ketoacyl synthase. hexadienyl unit; 2.2 modification addition of starter unit
  note: FdmS
  domain order (lower case is inactive): KS
  PMID 16305230: Cloning, sequencing, analysis, and heterologous expression of the fredericamycin biosynthetic gene cluster from Streptomyces griseus. (J Am Chem Soc. , 2005) PMID 20540492: Mechanism and engineering of polyketide chain initiation in fredericamycin biosynthesis. (J Am Chem Soc. , 2010) Curator's comment: [PMID: 16305230](2005) Fredericamycin(FDM) gene clusterの同定論文。 fdmS: 3-ketoacyl ACP synthase ZhuH, FabHに似ている。 fdmC-fdmT3のfragmentをS.albusへ導入し、FDM-A産生に十分であることを確認している。 FabSはputative accessory PKS genesのひとつとして述べられている。 --- [PMID: 20540492](2010) FDMのhexadienyl primingを担うPKS initiation moduleの同定論文。 FdmS, holo-FdmH, FdmCを発現、精製して調査。 malonyl-CoA + holo-FdmH + S.coelicolr_MATの存在下において [1-14C]acetyl-CoA or [1-14C]butyryl-CoAを含んだ反応液中で、FdmSはC-C結合形成を触媒する。 特異性は、acetyl-CoA << butyryl-CoA acetyl-CoA or [13C2]-acetyl-CoA + malonyl-CoA, MAT, holo-FdmH, FdmS, FdmC, NADPHの反応で得られたFdmH ACPは、pantetheinyl armに共有結合で付着されたβ,δ-dihydroxyhexanoyl intermediateであることが質量分析で確認された。 act KS-CLF + fdmS, fdmC, fdmH, fdmWを含むplasmidをS. coelicolor で発現。 fdmSを欠いたplasmidも構築して、産物を比較。 以上から、FdmSは伸長moduleへと移す前に2回連続のC-C結合形成を触媒することができる珍しいchain initiating KSであることが明らかになった。 Related Reference ACC Q9F6D4 NITE R1128_00080 PmId PMID 11732905: In vitro reconstitution and analysis of the chain initiating enzymes of the R1128 polyketide synthase. (Biochemistry. , 2001) PMID 12767243: Ketosynthases in the initiation and elongation modules of aromatic polyketide synthases have orthogonal acyl carrier protein specificity. (Bioc
- fdmT1 (Fred_00220, AF525490 19153-18122, -): hypothetical protein. 5.4 hypothetical protein
  note: FdmT1
  PMID 16305230: Cloning, sequencing, analysis, and heterologous expression of the fredericamycin biosynthetic gene cluster from Streptomyces griseus. (J Am Chem Soc. , 2005) Curator's comment: Fredericamycin(FDM) gene clusterの同定論文。 fdmT1: transporter(putative membrane transporter protein) RUB-ORF3, SCM2.02cに似ている。 fdmC-fdmT3(fdmT1を含む)のfragmentをS.albusへ導入し、FDM-A産生に十分であることを確認している。
- fdmR (Fred_00230, AF525490 19741-19310, -): putative MarR family transcriptional regulator. 4.1 transcriptional regulator
  note: FdmR
  PMID 16305230: Cloning, sequencing, analysis, and heterologous expression of the fredericamycin biosynthetic gene cluster from Streptomyces griseus. (J Am Chem Soc. , 2005) PMID 18556785: Identification and utility of FdmR1 as a Streptomyces antibiotic regulatory protein activator for fredericamycin production in Streptomyces griseus ATCC 49344 and heterologous hosts. (J Bacteriol. , 2008) Curator's comment: [PMID: 16305230](2005) Fredericamycin(FDM) gene clusterの同定論文。 fdmR: regulator GrhR3, RubMに似ている。 transcriptional regulatorsのMarR-familyに属する。 fdmC-fdmT3のfragmentをS.albusへ導入し、FDM-A産生に十分であることを確認している。 --- [PMID: 18556785](2008) FdmR1に関する報告。 fdm cluster 28genesのうち、fdmRとfdmT2だけがFdmR1のpositive control下にない。 FdmRはrepressorと仮定されているが、機能解明は取り組まれていない。 Family/Domain FD IPR000835 Curator's comment: [IPR000835] HTH transcriptional regulator, MarR(family) function; sequence-specific DNA binding transcription factor activity PROSITE, SMART hit Pfam, PRINTS no hit
- fdmU (Fred_00240, AF525490 19943-20368, +): hypothetical protein. 5.4 hypothetical protein
  note: FdmU
  PMID 16305230: Cloning, sequencing, analysis, and heterologous expression of the fredericamycin biosynthetic gene cluster from Streptomyces griseus. (J Am Chem Soc. , 2005) Curator's comment: Fredericamycin(FDM) gene clusterの同定論文。 fdmU: unknown
- fdmV (Fred_00250, AF525490 20468-22336, +): amide synthetase. 3.4 other modification
  note: FdmV
  PMID 16305230: Cloning, sequencing, analysis, and heterologous expression of the fredericamycin biosynthetic gene cluster from Streptomyces griseus. (J Am Chem Soc. , 2005) PMID 20926388: Characterization of FdmV as an amide synthetase for fredericamycin A biosynthesis in Streptomyces griseus ATCC 43944. (J Biol Chem. , 2010) Curator's comment: [PMID: 16305230](2005) Fredericamycin(FDM) gene clusterの同定論文。 fdmV: asparagine synthetase TcsG, RubR, GrhPといったasparagine synthetasesのfamilyに高い配列類似あり。 TcsGはchlorotetracycline生合成に関与すると提唱されているので、FdmVはたぶんFDM Aの2-pyridone部分(F環)を産出するためにアミノ基をAAからpolyketide中間体へ移動する。 fdmC-fdmT3のfragmentをS.albusへ導入し、FDM-A産生に十分であることを確認している。 --- 同じ著者らの続報。 [PMID: 20926388](2010) fdmV不活化mutantはFDM A and FDM E産生せず、amide結合を欠いたFDM Cを蓄積。 vitroでFdmVは、FDM C→FDM Bへの変換を触媒する。 K(m) = 162 ± 67 μM and k(cat) = 0.11 ± 0.02 min(-1) また、FDM Cの構造的analogであるFDM M-3のamidationも触媒してamide FDM M-6を産生するが効率は低い。 FdmVは、nitrogen donorとしてclass II glutamine amidotransferasesに共通のL-Gln と遊離amineに加えてL-Asnも利用できる。 FDM A生合成におけるamide結合形成は、carbaspirocycle形成の前で、C-8 hydroxylationの後に起こると提唱される。
- fdmR1 (Fred_00260, AF525490 24236-22401, -): transcriptional activator. SARP family; 4.1 transcriptional regulator
  note: FdmR1
  PMID 16305230: Cloning, sequencing, analysis, and heterologous expression of the fredericamycin biosynthetic gene cluster from Streptomyces griseus. (J Am Chem Soc. , 2005) PMID 18556785: Identification and utility of FdmR1 as a Streptomyces antibiotic regulatory protein activator for fredericamycin production in Streptomyces griseus ATCC 49344 and heterologous hosts. (J Bacteriol. , 2008) Curator's comment: [PMID: 16305230](2005) Fredericamycin(FDM) gene clusterの同定論文。 fdmR1: regulator GrhR2, RubSに似ている。 FdmR1はAsfR-type regulatory proteinであり、たぶんStreptomycesにおいて二次代謝を包括的に調節する --- [PMID: 18556785](2008) FdmR1はStreptomyces antibiotic regulatory protein (SARP) familyのメンバーに高い類似性を示す。 fdmR1不活化でFDM生合成不可、相補で回復。 RT-PCRによる転写解析で、fdm gene cluster 28genesのうちfdmRとfdmT2以外の26genesが、FdmR1のpositive control下にあることが判明。 fdmR1過剰発現でFDM力価は5.6倍に改善。 fdm clusterを異種性に発現した時、S. albusではFDM産生可能だが、S. lividansではできない。 しかし、fdmR1を恒常的に発現するとFDM産生をもたらすことができる。そしてputative ketoreductaseをコードするfdmCを、fdmR1と同時に過剰発現することによってさらに拡大される。
- fdmT2 (Fred_00270, AF525490 24472-26067, +): putative drug resistance transporter. 4.3 transport
  note: FdmT2
  PMID 16305230: Cloning, sequencing, analysis, and heterologous expression of the fredericamycin biosynthetic gene cluster from Streptomyces griseus. (J Am Chem Soc. , 2005) PMID 18556785: Identification and utility of FdmR1 as a Streptomyces antibiotic regulatory protein activator for fredericamycin production in Streptomyces griseus ATCC 49344 and heterologous hosts. (J Bacteriol. , 2008) Curator's comment: [PMID: 16305230](2005) Fredericamycin(FDM) gene clusterの同定論文。 fdmT2: transporter(putative membrane transporter protein) GrhK, TcmAに似ている。 fdmC-fdmT3(fdmTを含む)のfragmentをS.albusへ導入し、FDM-A産生に十分であることを確認している。 --- [PMID: 18556785](2008) FdmR1に関する報告。 fdm cluster 28genesのうち、fdmRとfdmT2だけがFdmR1のpositive control下にない。 Related Reference ACC Q9ZGB6 NITE Lando_00240 PmId PMID 18537830: Coordination of export and glycosylation of landomycins in Streptomyces cyanogenus S136. (FEMS Microbiol Lett. , 2008) Curator's comment: Blast 314th, id42%, 2e-69 Streptomyces cyanogenus_lanJ LanJ 反対向きの遺伝子ペア TetR-family regulator (lanK) and efflux protein (lanJ)の特徴づけ。 lanJ過剰発現株は外因的に加えたlandomycin A and Dへの抵抗性が増す。 lanK過剰発現株はlandomycins Aへの抵抗性が低い。 よって提唱されている通りLanJはlandomycinsを排出して抵抗性をもたらすefflux proteinであり、 LanKはlanJを支配下に置くrepressorである。 lanJ過剰発現株はlandomycin A and B産生が減り、D(disaccharide)が1.5倍に増えた。 これは未熟な前駆体が排出されてしまうためだと説明されている。
- fdmW (Fred_00280, AF525490 26150-26629, +): holo-[acyl-carrier-protein] synthase 4'-phosphopantetheinyl transferase AcpS. 1.4 Other; EC 2.7.8.7
  note: FdmW
  PMID 16305230: Cloning, sequencing, analysis, and heterologous expression of the fredericamycin biosynthetic gene cluster from Streptomyces griseus. (J Am Chem Soc. , 2005) PMID 16895912: A dedicated phosphopantetheinyl transferase for the fredericamycin polyketide synthase from Streptomyces griseus. (J Biol Chem. , 2006) Curator's comment: [PMID: 16305230](2005) Fredericamycin(FDM) gene clusterの同定論文。 fdmW: holo-ACP synthase FdmWは、resistomycin生合成gene clusterのputative ACPS-type PPTase=RemDにとても似ている。 apo-ACP FdmH の転写後修飾のためのPPTasesをたぶんコードする。 fdmC-fdmT3のfragmentをS.albusへ導入し、FDM-A産生に十分であることを確認している。 --- [PMID: 16895912](2006) fdmWの不活化はFDM産生を約93%減少、相補で回復。 fdm clusterのACP(fdmH)と他のACPsとの反応との比較から、FdmWがFDM生合成に特異的であるといえる。(他のACPsでも全くphosphopantetheinylateできないわけではない。) FdmWとの酵素活性 FdmH ACP, with a K(m) of 5.8 microM and a k(cat)/K(m) of 8.1 microM(-1) x min(-1) TcmM ACP with a K(m) of 1.0 x 10(2) microM and a k(cat) /K(m) of 0.6 microM(-1) x min(-1) 他のPPTasesとのalignment結果からN末37aa truncated FdmWを作成して活性測定し、PPTase活性にはこのN末部分が必要であることを確認している。
- fdmR2 (Fred_00290, AF525490 26869-27381, +): putative MarR family transcriptional regulator. 4.1 transcriptional regulator
  note: FdmR2
  PMID 16305230: Cloning, sequencing, analysis, and heterologous expression of the fredericamycin biosynthetic gene cluster from Streptomyces griseus. (J Am Chem Soc. , 2005) PMID 18556785: Identification and utility of FdmR1 as a Streptomyces antibiotic regulatory protein activator for fredericamycin production in Streptomyces griseus ATCC 49344 and heterologous hosts. (J Bacteriol. , 2008) Curator's comment: [PMID: 16305230](2005) Fredericamycin(FDM) gene clusterの同定論文。 fdmR2: regulator RubM, GrhR3に似ている。 transcriptional regulatorsのMarR-familyに属する。 fdmC-fdmT3のfragmentをS.albusへ導入し、FDM-A産生に十分であることを確認している。 --- [PMID: 18556785](2008) メインはSARP-type activator_FdmR1の機能解析。 fdmR2はputative SARP binding site-containing promotersの下流にある。 fdmR1不活化mutantでfdmR2転写物は減少するので、FdmR1によって少なくとも部分的に調節され、他のregulatorsによって活性化されるかもしれない。 fdm生合成gene clusterの場合、FdmR1は直接的に生合成遺伝子を活性化し、部分的にputative repressor geneであるfdmR2を調節する。FdmR2はFDMsの毒性レベルの蓄積を避けるためfeedback controlとして働くかもしれない。 Family/Domain FD IPR000835 Curator's comment: [IPR000835] HTH transcriptional regulator, MarR(family) function; sequence-specific DNA binding transcription factor activity all signatures hit
- fdmX (Fred_00300, AF525490 27689-28906, +): putative transposase. 5.1 general function
  note: FdmX
  PMID 16305230: Cloning, sequencing, analysis, and heterologous expression of the fredericamycin biosynthetic gene cluster from Streptomyces griseus. (J Am Chem Soc. , 2005) Curator's comment: Fredericamycin(FDM) gene clusterの同定論文。 fdmX: transposase SC3C8.10, S0055に似ている。 transposasesに似ているが、FDM A生合成における役割は不明。 fdmC-fdmT3のfragmentをS.albusへ導入し、FDM-A産生に十分であることを確認している。 Family/Domain FD IPR003346 Curator's comment: [IPR003346] Transposase, IS116/IS110/IS902 (Family) function; DNA binding, transposase activity
- fdmT3 (Fred_00310, AF525490 28988-30565, +): putative drug resistance transporter. 4.3 transport
  note: FdmT3
  PMID 16305230: Cloning, sequencing, analysis, and heterologous expression of the fredericamycin biosynthetic gene cluster from Streptomyces griseus. (J Am Chem Soc. , 2005) Curator's comment: Fredericamycin(FDM) gene clusterの同定論文。 fdmT3: transporter(putative membrane transporter protein) TcmA, GrhKに似ている。 fdmC-fdmT3(fdmTを含む)のfragmentをS.albusへ導入し、FDM-A産生に十分であることを確認している。 Related Reference ACC P39886 PmId PMID 1592819: ( , ) PMID 1592820: The Streptomyces glaucescens TcmR protein represses transcription of the divergently oriented tcmR and tcmA genes by binding to an intergenic operator region. (J Bacteriol. , 1992) Curator's comment: Blast 22nd, id47%, 1e-108 Streptomyces glaucescens_tcmA Tetracenomycin C resistance and export protein -- [PMID: 1592819](1992) 配列解析。 smallest subcloneを得るときに、tetracenomycin C resistanceがあるか確認している。 tcmA(resistance gene)の上流は逆向きtcmR(repressor)。 -- [PMID: 1592820](1992) tcmRありなしでのtcmAへの影響、TcmR proteinの結合条件を検討。 tcmAの転写はtetracenomycin Cによって誘導され、tcmR geneによって抑制される。 TcmR proteinは特異的にtcmA-tcmR遺伝子間領域のoperator(s)に結合する。 この結合はtetracenomycin Cによって抑制される。 ACC O52557 NITE Rifam_00370 PmId PMID 17351715: RifP; a membrane protein involved in rifamycin export in Amycolatopsis mediterranei. (Biotechnol Lett. , 2007) Curator's comment: Blast 168th, id34%, 1e-54 Amycolatopsis mediterranei_rifP RifP [DoBISCUIT]rifamycin resistance transporter abstract: rifP geneの発現停止株では細胞外のrifamycin Bが70%減少。 RifPに期待される53kDaタンパクも膜分画にみられない。 2D構造解析から、Drug:H+ antiporter familyに属することが示された。
- Fred_00320 (AF525490 31229-30621, -): hypothetical protein. 5.4 hypothetical protein
  note: Orf32
  PMID 16305230: Cloning, sequencing, analysis, and heterologous expression of the fredericamycin biosynthetic gene cluster from Streptomyces griseus. (J Am Chem Soc. , 2005) Curator's comment: Fredericamycin(FDM) gene clusterの同定論文。 Orf32: unknown function fdm clusterの境界決定のため、orf1, 3, 33を遺伝子置換により不活化。 これらのmutantはFDM-A産生にあまり影響しない。 さらにこれらのgenesを除外したfdmC-fdmT3(orf32は含まれない)のfragmentをS.albusへ導入し、FDM-A産生に十分であることを確認している。
- Fred_00330 (AF525490 32515-31226, -): hypothetical protein. 5.4 hypothetical protein

PKS Type: TypeII
Starter Unit: hexadienyl-ACP
Chain Length: 13
Sugar Unit: none
Activity: Antibacterial, Antifungal, Antitumor
Composition: A: C30H21NO9, Fredericamycin

References
Cloning, sequencing, analysis, and heterologous expression of the fredericamycin biosynthetic gene cluster from Streptomyces griseus. Wendt-Pienkowski E, Huang Y, Zhang J, Li B, Jiang H, Kwon H, Hutchinson CR, Shen B. J Am Chem Soc. 127 (2005) 16442-52, PMID 16305230
A dedicated phosphopantetheinyl transferase for the fredericamycin polyketide synthase from Streptomyces griseus. Huang Y, Wendt-Pienkowski E, Shen B. J Biol Chem. 281 (2006) 29660-8, PMID 16895912
Identification and utility of FdmR1 as a Streptomyces antibiotic regulatory protein activator for fredericamycin production in Streptomyces griseus ATCC 49344 and heterologous hosts. Chen Y, Wendt-Pienkowski E, Shen B. J Bacteriol. 190 (2008) 5587-96, PMID 18556785
In vivo investigation of the roles of FdmM and FdmM1 in fredericamycin biosynthesis unveiling a new family of oxygenases. Chen Y, Wendt-Pienkoski E, Rajski SR, Shen B. J Biol Chem. 284 (2009) 24735-43, PMID 19620242
Mechanism and engineering of polyketide chain initiation in fredericamycin biosynthesis. Das A, Szu PH, Fitzgerald JT, Khosla C. J Am Chem Soc. 132 (2010) 8831-3, PMID 20540492
Characterization of FdmV as an amide synthetase for fredericamycin A biosynthesis in Streptomyces griseus ATCC 43944. Chen Y, Wendt-Pienkowski E, Ju J, Lin S, Rajski SR, Shen B. J Biol Chem. 285 (2010) 38853-60, PMID 20926388
Analysis of the ketosynthase-chain length factor heterodimer from the fredericamycin polyketide synthase. Szu PH, Govindarajan S, Meehan MJ, Das A, Nguyen DD, Dorrestein PC, Minshull J, Khosla C. Chem Biol. 18 (2011) 1021-31, PMID 21867917